One subsystem of iIS312, a genome-scale metabolic model of Trypanosoma cruzi Dm28c: 6 reactions.

1. 12dgr LM transport
   1 2 Diacylglycerol L major [cytosol] <-> 1 2 Diacylglycerol L major [endoplasmic reticulum]

2. Dgmp transport
   DGMP [cytosol] <-> DGMP [endoplasmic reticulum]

3. Gmp transport
   GMP [cytosol] <-> GMP [endoplasmic reticulum]

4. AMP transporter, endoplasmic reticulum
   AMP C10H12N5O7P [cytosol] <-> AMP [endoplasmic reticulum]
   MetaNetX MNXR95830

5. Phosphatidyl-1D-myo-insoitol transport
   Phosphatidyl 1D myo inositol L major [cytosol] <-> Phosphatidyl 1D myo inositol L major [endoplasmic reticulum]

6. Dgdp transport
   DGDP [cytosol] <-> DGDP [endoplasmic reticulum]

Subsystem: *Transport, Endoplasmic Reticular